Ganglioside GD1c(d20:0)

SwissLipids class SLM:000758458.
Synonyms: N-acetyl-alpha-neuraminosyl-(2->8)-N-acetyl-alpha-neuraminosyl-(2->3)-beta-D-galactosyl-(1->3)-N-acetyl-beta-D-galactosaminyl-(1->4)-beta-D-galactosyl-(1->4)-beta-D-glucosyl-(1<->1')-ceramide(d20:0)(2-) 
Parent class: Ganglioside GD1c
Formula: C69H117N4O39R
SMILES: O[C@H]1[C@H]([C@H](O[C@H]([C@@H]1O)O[C@@H]2[C@H](O[C@@H](OC[C@@H]([C@@H](CCCCCCCCCCCCCCCCC)O)NC(=O)*)[C@@H]([C@H]2O)O)CO)CO)O[C@H]3[C@@H]([C@H]([C@@H](O)[C@H](O3)CO)O[C@H]4[C@@H]([C@@H](O[C@]5(O[C@]([C@@H]([C@H](C5)O)NC(C)=O)([C@@H]([C@H](O[C@]6(O[C@]([C@@H]([C@H](C6)O)NC(C)=O)([C@@H]([C@@H](CO)O)O)[H])C(=O)[O-])CO)O)[H])C([O-])=O)[C@H]([C@H](O4)CO)O)O)NC(C)=O
ChEBI: CHEBI:141657
Lipid structures in the class: 85